toxin II (Anemonia sulcata)
Oryctolagus cuniculus, Comparative Toxicogenomics Database, MeSH C028800

Effects on cell and tissue processes:
- 9-phenanthrol inhibits the reaction [toxin II (Anemonia sulcata) affects Purkinje myocyte action potential], in Purkinje Cells (PMID 30153324)
- toxin II (Anemonia sulcata) affects Purkinje myocyte action potential, in Purkinje Cells (PMID 30153324)
- 9-phenanthrol inhibits the reaction [toxin II (Anemonia sulcata) affects regulation of cardiac muscle cell action potential], in Heart Ventricles, Muscle Cells (PMID 30153324)
- toxin II (Anemonia sulcata) affects regulation of cardiac muscle cell action potential, in Heart Ventricles, Muscle Cells (PMID 30153324)
